IP sub-complex (IP sub-complex [mitochondrial inner membrane])
Signalling relations curated in SPIKE. Organism: Homo sapiens.
Generated from Reactome IP_sub_complex__mitochondrial_inner_membrane_1

- Complex with members: NDUFS6, NDUFS4, NDUFS1, NDUFS5, NDUFS3, NDUFA5, NDUFS2